Organism: Homo sapiens
Source: DisGeNet, disease

Members (3):
- CTNNA1, MAPKAPK3, PRPH2

Category: Macular Dystrophy, Butterfly-Shaped Pigmentary, 2